# (S)-cis-N-Methylcanadine
KEGG compound C02915

[Properties]
* Formula: C21H24NO4
* Exact mass: 354.1705
* Mol weight: 354.42

[Reactions]
* (S)-cis-N-Methylcanadine + [Reduced NADPH---hemoprotein reductase] + Oxygen <=> Allocryptopine + [Oxidized NADPH---hemoprotein reductase] + H2O (R03842, EC 1.14.14.97)
* S-Adenosyl-L-methionine + (S)-Canadine <=> S-Adenosyl-L-homocysteine + (S)-cis-N-Methylcanadine (R08789, EC 2.1.1.122)
* (S)-cis-N-Methylcanadine + [Reduced NADPH---hemoprotein reductase] + Oxygen <=> (S)-1-Hydroxy-cis-N-methylcanadine + [Oxidized NADPH---hemoprotein reductase] + H2O (R11687, EC 1.14.14.166)

[Pathways]
* Isoquinoline alkaloid biosynthesis (map00950)
* Metabolic pathways (map01100)
* Biosynthesis of secondary metabolites (map01110)

[Modules]
* Noscapine biosynthesis, (S)-reticuline => noscapine (M00946)

[Cross-references]
* PubChem: 5838
* ChEBI: 16512
* KNApSAcK: C00026136
* J-GLOBAL: J551.203D
